Dysregulated miRNAs in the JAK/STAT liver cancer pathway
The Regulatory Role of MicroRNA in Hepatitis-B Virus-Associated Hepatocellular Carcinoma (HBV-HCC) Pathogenesis. Kurt Sartorius, et al. Cells. 2019 Dec;8(12):1504. PMC6953055, F4

Dysregulated miRNAs in the JAK/STAT liver cancer pathway. METH (Methylation) C/EBP (CCAAT/enhancer-binding protein) Enh11 (enhancer 11).

Candidate Homo sapiens genes, from OCR of the figure and alias matching: SOCS3, EBP, MTOR, MYC, IL6ST
